Organism: Ruegeria pomeroyi (strain ATCC 700808 / DSM 15171 / DSS-3) (Silicibacter pomeroyi)

Sub-pathway: N-acetyl-alpha-D-glucosamine 1-phosphate from alpha-D-glucosamine 6-phosphate (route II)
Step 2 of 2: Bifunctional protein GlmU, gene glmU (SPO2797), UniProt Q5LPQ1, EC 2.7.7.23, 2.3.1.157
  alpha-D-glucosamine 1-phosphate + acetyl-CoA = N-acetyl-alpha-D-glucosamine 1-phosphate + CoA + H(+) [RHEA:13725]
  N-acetyl-alpha-D-glucosamine 1-phosphate + UTP + H(+) = UDP-N-acetyl-alpha-D-glucosamine + diphosphate [RHEA:13509]
  Cofactors: Mg(2+)
  Location: Cytoplasm
  Function: Catalyzes the last two sequential reactions in the de novo biosynthetic pathway for UDP-N-acetylglucosamine (UDP-GlcNAc). The C-terminal domain catalyzes the transfer of acetyl group from acetyl coenzyme A to glucosamine-1-phosphate (GlcN-1-P) to produce N-acetylglucosamine-1-phosphate (GlcNAc-1-P), which is converted into UDP-GlcNAc by the transfer of uridine 5-monophosphate (from uridine 5-triphosphate), a reaction catalyzed by the N-terminal domain.
  Evidence for the pathway: by sequence model

Sub-pathway: UDP-N-acetyl-alpha-D-glucosamine from N-acetyl-alpha-D-glucosamine 1-phosphate
Step 1 of 1: Bifunctional protein GlmU, gene glmU (SPO2797), UniProt Q5LPQ1, EC 2.7.7.23, 2.3.1.157
  alpha-D-glucosamine 1-phosphate + acetyl-CoA = N-acetyl-alpha-D-glucosamine 1-phosphate + CoA + H(+) [RHEA:13725]
  N-acetyl-alpha-D-glucosamine 1-phosphate + UTP + H(+) = UDP-N-acetyl-alpha-D-glucosamine + diphosphate [RHEA:13509]
  Cofactors: Mg(2+)
  Location: Cytoplasm
  Function: Catalyzes the last two sequential reactions in the de novo biosynthetic pathway for UDP-N-acetylglucosamine (UDP-GlcNAc). The C-terminal domain catalyzes the transfer of acetyl group from acetyl coenzyme A to glucosamine-1-phosphate (GlcN-1-P) to produce N-acetylglucosamine-1-phosphate (GlcNAc-1-P), which is converted into UDP-GlcNAc by the transfer of uridine 5-monophosphate (from uridine 5-triphosphate), a reaction catalyzed by the N-terminal domain.
  Evidence for the pathway: by sequence model

Pathway: UDP-N-acetyl-alpha-D-glucosamine biosynthesis (nucleotide-sugar biosynthesis) in Ruegeria pomeroyi (strain ATCC 700808 / DSM 15171 / DSS-3) (Silicibacter pomeroyi).
